aflatoxins biosynthetic gene cluster (FunBGCs FBGC00052)

Organism: 
Core enzymes: NR-PKS

Genes, in cluster order
- norB (AAS90044.1): aldo-keto reductase NorB
- cypA (AAS90045.1): cytochrome P450 monooxygenase CypA
- aflT (AAS90046.1): major facilitator superfamily transporter AflT
- pksA (AAS90047.1): polyketide synthase PksA
- nor-1 (AAS90048.1): short-chain dehydrogenase/reductase Nor-1
- hexA (AAS90049.1): fatty acid synthase subunit alpha HexA
- hexB (AAS90050.1): fatty acid synthase subunit beta HexB
- aflR (AAS90051.1): transcription factor AflR
- aflJ (AAS90052.1): transcriptional coactivator AflJ
- adhA (AAS90053.1): short-chain dehydrogenase/reductase AdhA
- estA (AAS90054.1): esterase EstA
- norA (AAS90055.1): aldo-keto reductase NorA
- ver-1 (AAS90056.1): short-chain dehydrogenase/reductase Ver-1
- verA (AAS90057.1): cytochrome P450 monooxygenase VerA
- avnA (AAS90058.1): cytochrome P450 monooxygenase AvnA
- verB (AAS90059.1): cytochrome P450 monooxygenase VerB
- avfA (AAS90067.1): short-chain dehydrogenase/reductase AvfA
- omtB (AAS90060.1): methyltransferase OmtB
- omtA (AAS90065.1): methyltransferase OmtA
- ordA (AAS90061.1): cytochrome P450 monooxygenase OrdA
- vbs (AAS90066.1): glucose-methanol-choline family oxidoreductase VBS
- cypX (AAS90062.1): cytochrome P450 monooxygenase CypX
- moxY (AAS90063.1): FAD-dependent monooxygenase MoxY
- OrdB (AAS90064.1): short-chain dehydrogenase/reductase OrdB
- hypA (AAS90068.1): dioxygenase HypA

References: PMID 15528514, doi:10.1128/AEM.70.11.6518-6524.2004